A KEGG ortholog group

Functional classification:
  KEGG Orthology (KO) > Not Included in Pathway or Brite > Unclassified: metabolism > Enzymes with EC numbers
  Enzymes > 1. Oxidoreductases > 1.8  Acting on a sulfur group of donors > 1.8.5  With a quinone or similar compound as acceptor > 1.8.5.7  this ortholog

The ortholog described above: glutathionyl-hydroquinone reductase
KEGG ortholog K07393
Symbol: ECM4, yqjG
EC: 1.8.5.7

Genes in model organisms:
  Saccharomyces cerevisiae (budding yeast): ECM4
  Arabidopsis thaliana (thale cress): AT4G19880, AT5G44000, AT5G44990, AT5G45020
  Escherichia coli K-12 MG1655: yqjG
  Schizosaccharomyces pombe (fission yeast): gst4
  Oryza sativa japonica (Japanese rice): 4329160, 4331123
  Pseudomonas aeruginosa PAO1: PA2610
  Synechocystis sp. PCC 6803: slr0605

Cross-references:
  COG: COG0435

References:
  Garcera A et al. Saccharomyces cerevisiae cells have three Omega class glutathione S-transferases acting as 1-Cys thiol transferases. Biochem J 398:187-96 (2006) doi:10.1042/BJ20060034
  Lam LK et al. Reduction of benzoquinones to hydroquinones via spontaneous reaction with glutathione and enzymatic reaction by S-glutathionyl-hydroquinone reductases. Biochemistry 51:5014-21 (2012) doi:10.1021/bi300477z
  Green AR et al. Structural understanding of the glutathione-dependent reduction mechanism of glutathionyl-hydroquinone reductases. J Biol Chem 287:35838-48 (2012) doi:10.1074/jbc.M112.395541
